Organism: Homo sapiens
Source: HTRIdb
Content: experimentally verified transcription factor binding to human genes, grouped by technique and paper

Chromatin Immunoprecipitation, PMID 19340300 (1):
CDKN2A

Transcription factor: MAFB (MAF bZIP transcription factor B)
